(+/-)-trans-Acenaphthene-1,2-diol (cpd02564) in ModelSEED biochemistry

formula C12H10O2, charge 0, mass 186.0; SMILES O[C@H]1c2cccc3cccc(c23)[C@@H]1O; InChIKey ARGFAPRYULRPAN-RYUDHWBXSA-N

Synonyms: trans-1,2-acenaphthylene glycol

KEGG C04167; MetaCyc --TRANS-ACENAPHTHENE-12-DIOL

Consumed in:
- 2 NADP + (+/-)-trans-Acenaphthene-1,2-diol <=> 2 NADPH + 2 H+ + Acenaphthoquinone (rxn02850, EC 1.10.1.1)
- NADP + (+/-)-trans-Acenaphthene-1,2-diol => NADPH + 3 H+ + Acenaphthoquinone (rxn16997, EC 1.10.1.1)